Organism: Streptococcus equi subsp. zooepidemicus (strain MGCS10565)

Member: Formate--tetrahydrofolate ligase, gene fhs (Sez_0945), UniProt B4U2T6, EC 6.3.4.3
  (6S)-5,6,7,8-tetrahydrofolate + formate + ATP = (6R)-10-formyltetrahydrofolate + ADP + phosphate [RHEA:20221]
  Evidence for the pathway: by sequence model
Member: Bifunctional protein FolD, gene folD (Sez_0614), UniProt B4U1W4, EC 1.5.1.5, 3.5.4.9
  (6R)-5,10-methylene-5,6,7,8-tetrahydrofolate + NADP(+) = (6R)-5,10-methenyltetrahydrofolate + NADPH [RHEA:22812]
  (6R)-5,10-methenyltetrahydrofolate + H2O = (6R)-10-formyltetrahydrofolate + H(+) [RHEA:23700]
  Evidence for the pathway: by sequence model
Member: Serine hydroxymethyltransferase, gene glyA (Sez_1026), UniProt B4U313, EC 2.1.2.1
  (6R)-5,10-methylene-5,6,7,8-tetrahydrofolate + glycine + H2O = (6S)-5,6,7,8-tetrahydrofolate + L-serine [RHEA:15481]
  Cofactors: pyridoxal 5'-phosphate
  Location: Cytoplasm
  Function: Catalyzes the reversible interconversion of serine and glycine with tetrahydrofolate (THF) serving as the one-carbon carrier. This reaction serves as the major source of one-carbon groups required for the biosynthesis of purines, thymidylate, methionine, and other important biomolecules. Also exhibits THF-independent aldolase activity toward beta-hydroxyamino acids, producing glycine and aldehydes, via a retro-aldol mechanism.
  Evidence for the pathway: by sequence model

Pathway: tetrahydrofolate interconversion (one-carbon metabolism) in Streptococcus equi subsp. zooepidemicus (strain MGCS10565).
